DSPP signalling
Organism: Mus musculus
Source: CellChatDB v2

Ligand -> receptor pairs (+ joins subunits):
1. Dspp -> Itgav+Itgb1 (ecm-receptor; KEGG: mmu04512)
2. Dspp -> Itgav+Itgb6 (ecm-receptor; KEGG: mmu04512)

Ligand-side genes: Dspp (Dentin sialophosphoprotein)
Receptor genes: Itgav (Integrin alpha-V); Itgb1 (Integrin beta-1); Itgb6 (Integrin beta-6)